Aflatoxin B1 metabolism
Organism: Pan troglodytes. WikiPathways WP925.
This pathway was inferred from Homo sapiens pathway WP699(r30253)] with a 83% conversion rate.
Classified as: aflatoxin metabolic pathway

Aflatoxins are naturally occurring mycotoxins that are produced by many species of Aspergillus, a fungus, most notably Aspergillus flavus and Aspergillus parasiticus. After entering the body, aflatoxins are metabolized by the liver to a reactive intermediate, aflatoxin M 1 , an epoxide. Aflatoxin B1 is considered the most toxic and is produced by both Aspergillus flavus and Aspergillus parasiticus.

Source: Wikipedia

Steps of the pathway (the order is not curated; it follows the arrows of the diagram):
1. aflatoxin B1 leads to Aflatoxin Q1 (promoted by B1NL93_PANTR)
2. aflatoxin B1 leads to Aflatoxin M1 (promoted by Q9N256_PANTR (CYP1A2))
3. aflatoxin B1 leads to Aflatoxin-endo-B1-8,9-epoxide (promoted by Q9N256_PANTR (CYP1A2))
4. aflatoxin B1 leads to Aflatoxin B1 exo-8,9-epoxide (promoted by Q9N256_PANTR (CYP1A2):CYP2A13:B1NL93_PANTR complex; PMID 16815959, 16385575)
5. Aflatoxin M1 leads to Aflatoxin M1 epoxide (promoted by CYP2A13; PMID 16815959, 16385575)
6. Aflatoxin B1 exo-8,9-epoxide leads to Aflatoxin B1 exo-8,9-epoxide-GSH (promoted by GSTT1 (LOC470264):GSTM1 complex)
7. Aflatoxin B1 exo-8,9-epoxide leads to DNA adducts (dashed line)
8. Aflatoxin B1 exo-8,9-epoxide leads to Aflatoxin B1 8,9-dihydrodiol (promoted by XR_022976.1 (EPHX1))
9. Aflatoxin B1 8,9-dihydrodiol <-> Aflatoxin B1 dialdehyde
10. Aflatoxin B1 dialdehyde leads to Aflatoxin B1 C8-monoaldehyde (promoted by AKR7A2:AKR7A3 complex)
11. Aflatoxin B1 dialdehyde leads to Aflatoxin B1 C6-monoaldehyde (promoted by AKR7A2:AKR7A3 complex)
12. Aflatoxin B1 C8-monoaldehyde leads to Aflatoxin B1 C8-monoalcohol
13. Aflatoxin B1 C8-monoalcohol leads to Aflatoxin B1-6,8-dialcohol
14. Aflatoxin B1 C6-monoaldehyde leads to Aflatoxin B1 C6-monoalcohol
15. Aflatoxin B1 C6-monoalcohol leads to Aflatoxin B1-6,8-dialcohol

Gene products (7): AKR7A2, CYP1A2, AKR7A3, LOC470264, GSTM1, EPHX1, B1NL93_PANTR

Small molecules: Aflatoxin B1 C8-monoalcohol, Aflatoxin-endo-B1-8,9-epoxide, Aflatoxin B1 exo-8,9-epoxide-GSH (PubChem-compound 5460816), Aflatoxin B1-6,8-dialcohol, Aflatoxin B1 8,9-dihydrodiol (PubChem-compound 3035008), Aflatoxin B1 dialdehyde, aflatoxin B1 (HMDB0006552), Aflatoxin B1 exo-8,9-epoxide (PubChem-compound 104756), Aflatoxin M1 (PubChem-compound 15558498), Aflatoxin B1 C8-monoaldehyde, Aflatoxin M1 epoxide, Aflatoxin B1 C6-monoalcohol, Aflatoxin Q1 (PubChem-compound 104757), Aflatoxin B1 C6-monoaldehyde

Diagram labels: nonenzymatic; nonenzymatic (pH-dependent)
References:
- Guengerich FP (2006) Cytochrome P450s and other enzymes in drug metabolism and toxicity. AAPS J. PMID 16584116
- Guengerich FP et al. (2001) Reduction of aflatoxin B1 dialdehyde by rat and human aldo-keto reductases. Chem Res Toxicol. PMID 11409944
- Stewart RK et al. (1999) Glutathione S-transferase-catalyzed conjugation of bioactivated aflatoxin B(1) in human lung: differential cellular distribution and lack of significance of the GSTM1 genetic polymorphism. Carcinogenesis. PMID 10506113
- Zhu LR et al. (2006) CYP2A13 in human respiratory tissues and lung cancers: an immunohistochemical study with a new peptide-specific antibody. Drug Metab Dispos. PMID 16815959
- Guengerich FP et al. (2002) Reaction of aflatoxin B(1) oxidation products with lysine. Chem Res Toxicol. PMID 12067245
- He XY et al. (2006) Efficient activation of aflatoxin B1 by cytochrome P450 2A13, an enzyme predominantly expressed in human respiratory tract. Int J Cancer. PMID 16385575
- Kensler TW et al. (2003) Translational strategies for cancer prevention in liver. Nat Rev Cancer. PMID 12724730
- Jin Y et al. (2007) Aldo-keto reductases and bioactivation/detoxication. Annu Rev Pharmacol Toxicol. PMID 16970545
- Barski OA et al. (2008) The aldo-keto reductase superfamily and its role in drug metabolism and detoxification. Drug Metab Rev. PMID 18949601
- Tiemersma EW et al. (2001) Role of genetic polymorphism of glutathione-S-transferase T1 and microsomal epoxide hydrolase in aflatoxin-associated hepatocellular carcinoma. Cancer Epidemiol Biomarkers Prev. PMID 11440964